EC 1.1.1.165: 2-alkyn-1-ol dehydrogenase

Class: Oxidoreductases (EC 1.-.-.-) > Acting on the CH-OH group of donors (EC 1.1.-.-) > With NAD(+) or NADP(+) as acceptor (EC 1.1.1.-)
Reaction catalysed:
- 2-butyne-1,4-diol + NAD(+) = 4-hydroxy-2-butynal + NADH + H(+)
Rhea reactions: 2-butyne-1,4-diol + NAD(+) = 4-hydroxy-2-butynal + NADH + H(+) (RHEA:19101)
Comments:
- Acts on a variety of 2-alkyn-1-ols, and also on 1,4-butanediol.
- NADP(+) also acts as acceptor, but more slowly.
